C31H1.5, Protein C31H1.5 (Caenorhabditis elegans)
=================================================

Lipid-related gene in the LIPID MAPS Proteome Database (LMP008059). Gene ID 183097. UniProt Q18339.

Synonyms: CELE_C31H1.5
GO function: calcium ion binding (IEA); phospholipase A2 activity (IEA)
GO process: lipid catabolic process (IEA); phospholipid metabolic process (IEA)
GO component: extracellular region (IEA)
Domains: Phospholipase A2 domain; Phospholipase A2, active site; Phospholipase A2, group XII secretory